MNXR205761: reaction in the MetaNetX namespace

Reaction: Ca(2+) (MNXM128) [side 1] + 4 Li(+) (MNXM2690) [side 2] = Ca(2+) (MNXM128) [side 2] + 4 Li(+) (MNXM2690) [side 1]
Mass and charge balanced. Transport between compartments.
Compounds:
- Ca(2+) (MNXM128; chebi:29108), Ca, charge 2, SMILES [Ca+2]
- Li(+) (MNXM2690; chebi:49713), Li, charge 1, SMILES [Li+]

The same reaction in each source database:
- VMH HMR_9580: calcium(2+) [cytosol] + 4 Lithium [extracellular] => calcium(2+) [extracellular] + 4 Lithium [cytosol]
